ZC3H11A: pathway-derived functional interactions
Reactome functional interaction network. Organism: Homo sapiens.

- ZC3H11A acts on [catalysis, same complex, shared input] NXF1, NXF2, NXT1.
- ZC3H11A is acted on by [activation, shared input] AAAS, NDC1, NUP107, NUP133, NUP153, NUP155, NUP160, NUP188, NUP205, NUP210, NUP214, NUP35, NUP37, NUP42, NUP43, NUP50, NUP54, NUP58, NUP62, NUP85, NUP88, NUP93, NUP98, POM121, POM121C, RAE1, RANBP2, SEC13, SEH1L, TPR.
- ZC3H11A is acted on by [catalysis, same complex, shared input] CLP1, CPSF6, CPSF7, NUDT21, PCF11.
- ZC3H11A is functionally linked, without direction, to [same complex, shared input] ALYREF, CASC3, CDC40, CHTOP, CPSF1, CPSF2, CPSF3, CPSF4, CSTF1, CSTF2, CSTF2T, CSTF3, DDX39A, DDX39B, DHX38, EIF4A3, FIP1L1, MAGOH, MAGOHB, NCBP1, NCBP2, PABPN1, PAPOLA, POLDIP3, RBM8A, RNPS1, SARNP, SLU7, SRRM1, SRSF1, SRSF11, SRSF2, SRSF3, SRSF4, SRSF5, SRSF6, SRSF7, SRSF9, SYMPK, THOC1, THOC2, THOC3, THOC5, THOC6, THOC7, U2AF1, U2AF1L4, U2AF2, UPF3B, WDR33.